UMP biosynthesis via de novo pathway in Xanthomonas oryzae pv. oryzae (strain KACC10331 / KXO85)

Class: Pyrimidine metabolism

Sub-pathway: (S)-dihydroorotate from bicarbonate
Step 2 of 3: Aspartate carbamoyltransferase catalytic subunit, gene pyrB (XOO1427), UniProt Q5H2Z0, EC 2.1.3.2
  carbamoyl phosphate + L-aspartate = N-carbamoyl-L-aspartate + phosphate + H(+) [RHEA:20013]
  Evidence for the pathway: by sequence model

Sub-pathway: orotate from (S)-dihydroorotate (quinone route)
Step 1 of 1: Dihydroorotate dehydrogenase (quinone), gene pyrD (XOO2237), UniProt Q5H0N0, EC 1.3.5.2
  (S)-dihydroorotate + a quinone = orotate + a quinol [RHEA:30187]
  Cofactors: FMN
  Location: Cell membrane; Peripheral membrane protein
  Function: Catalyzes the conversion of dihydroorotate to orotate with quinone as electron acceptor.
  Evidence for the pathway: by sequence model

Sub-pathway: UMP from orotate
Step 2 of 2: Orotidine 5'-phosphate decarboxylase, gene pyrF (XOO0247), UniProt Q5H6B9, EC 4.1.1.23
  orotidine 5'-phosphate + H(+) = UMP + CO2 [RHEA:11596]
  Function: Catalyzes the decarboxylation of orotidine 5'-monophosphate (OMP) to uridine 5'-monophosphate (UMP).
  Evidence for the pathway: by sequence model
